Reaction: acetyl-CoA + 2-oxoheptanedioate + H2O = H(+) + (R)-trihomocitrate + CoA
Mass and charge balanced.
Compounds:
- acetyl-CoA (MNXM1104266; chebi:57288), C23H34N7O17P3S, charge -4, SMILES CC(=O)SCCNC(=O)CCNC(=O)[C@H](O)C(C)(C)COP(=O)([O-])OP(=O)([O-])OC[C@H]1O[C@@H](N2C=NC3=C2N=CN=C3N)[C@H](O)[C@@H]1OP(=O)([O-])[O-]
- 2-oxoheptanedioate (MNXM114286; chebi:72701), C7H8O5, charge -2, SMILES O=C([O-])CCCCC(=O)C(=O)[O-]
- H2O (WATER; mnx:WATER), H2O, charge 0, SMILES [H]O[H]
- H(+) (MNXM1; mnx:PROTON), H, charge 1, SMILES [H+]
- (R)-trihomocitrate (MNXM4856; chebi:72699), C9H11O7, charge -3, SMILES O=C([O-])CCCC[C@@](O)(CC(=O)[O-])C(=O)[O-]
- CoA (MNXM727276; chebi:57287), C21H32N7O16P3S, charge -4, SMILES CC(C)(COP(=O)([O-])OP(=O)([O-])OC[C@H]1O[C@@H](N2C=NC3=C2N=CN=C3N)[C@H](O)[C@@H]1OP(=O)([O-])[O-])[C@@H](O)C(=O)NCCC(=O)NCCS

The same reaction in each source database:
- KEGG: 2-Oxopimelate + Acetyl-CoA + H2O <=> (R)-(Homo)3-citrate + CoA
- MetaCyc: 2-oxopimelate + acetyl-CoA + H2O => trihomocitrate + coenzyme A + H+
- Rhea: 2-oxoheptanedioate + acetyl-CoA + H2O = (R)-trihomocitrate + CoA + H(+)
- ModelSEED: H2O + Acetyl-CoA + 2-Oxopimelate = CoA + H+ + (R)-(homo)3citrate

Names: acetyl-CoA:2-oxopimelate C-acetyltransferase (thioester-hydrolysing, carboxymethyl forming); R08332
EC numbers: 2.3.3; 2.3.3.-; 4.1.3.-
Source identifiers: KEGG R08332, MetaCyc R215-RXN, Rhea 44928, ModelSEED rxn11859
MetaNetX MNXR111883
